Organism: Nicotiana tabacum (Common tobacco)

Sub-pathway: L-valine from pyruvate
Step 1 of 4: Acetolactate synthase 1, chloroplastic, gene ALS SURA, UniProt P09342, EC 2.2.1.6
  2 pyruvate + H(+) = (2S)-2-acetolactate + CO2 [RHEA:25249]
  Cofactors: Mg(2+), thiamine diphosphate
  Location: Plastid, chloroplast
Step 1 of 4: Acetolactate synthase 2, chloroplastic, gene ALS SURB, UniProt P09114, EC 2.2.1.6
  2 pyruvate + H(+) = (2S)-2-acetolactate + CO2 [RHEA:25249]
  Cofactors: Mg(2+), thiamine diphosphate
  Location: Plastid, chloroplast

Pathway: L-valine biosynthesis (amino-acid biosynthesis) in Nicotiana tabacum (Common tobacco).
